Reaction: 2 4-Oxoisotretinoin = 2 13-cis-retinoate + O2
Not balanced or not checked.
Compounds:
- 4-Oxoisotretinoin (MNXM146866; chebi:193213), C20H26O3, charge 0, SMILES CC1=C(/C=C/C(C)=C/C=C/C(C)=C\C(=O)O)C(C)(C)CCC1=O
- 13-cis-retinoate (MNXM58377; chebi:169952), C20H27O2, charge -1, SMILES CC1=C(/C=C/C(C)=C/C=C/C(C)=C\C(=O)[O-])C(C)(C)CCC1
- O2 (MNXM735438; chebi:15379), O2, charge 0, SMILES O=O

The same reaction in each source database:
- BiGG: 2 13-cis-oxo-retinoic acid = O2 O2 + 2 13-cis-retinoate
- VMH: O2 + 2 13-cis-retinoate => 2 13-cis-oxo-retinoic acid

Names: 13-cis-4-oxo-retinoic acid formation (oxidation)

Source identifiers: BiGG ORETNF2, VMH ORETNF2
MetaNetX MNXR102211
